DUSP3 (dual specificity phosphatase 3)
Homo sapiens, PhosphoSitePlus regulatory sites

Protein type: EC 3.1.3.16; EC 3.1.3.48; Motility/polarity/chemotaxis; PHOSPHATASE; Protein phosphatase, dual-specificity
UniProt: P51452

Modified sites with a known effect (1):
- Y138 phosphorylation: SPTLVIAyLMMRQKM | domain DSPc | function: enzymatic activity, induced | note: When ZAP-70 was reintroduced into the ZAP-70(-) JURKAT cells, DUSP3 regained its ability to inhibit MAPK responses. | PMID 12447358
